Organism: Homo sapiens
Source: miRTarBase
Content: experimentally tested microRNA to target interactions; genes are those of the organism named

Repressed targets with strong evidence (2):
- CDK6 (cyclin dependent kinase 6): Luciferase reporter assay, Western blotting, Immunoprecipitaion (IP), Immunohistochemistry (IHC), Immunofluorescence; PMID 31590696
- CCND1 (cyclin D1): Luciferase reporter assay, Western blotting, Immunoprecipitaion (IP), Immunohistochemistry (IHC), Immunofluorescence, qRT-PCR; PMID 31590696

Weak evidence from CLASH, PMID 23622248 (18):
PTPRF, TRAPPC12, PRR14L, CCDC43, NUP62, RPL29, NDFIP2, PPP2R5D, SH3KBP1, FDX2, TMF1, RALBP1, ERF, RPL3, SRRT, SLIRP, CCT5, MCM7

Weak evidence from HITS-CLIP, PMID 19536157 (2):
- PAFAH2 (platelet activating factor acetylhydrolase 2)
- POLL (DNA polymerase lambda)

Weak evidence from HITS-CLIP, PMID 23313552 (6):
MLXIP NT5C2 AFF1 PPP1R10 SLC2A1 UBQLN1

Weak evidence from HITS-CLIP, PMID 23824327 (25):
- ACO1 (aconitase 1)
- ADK (adenosine kinase)
- ANKRD42 (ankyrin repeat domain 42)
- BSN (bassoon presynaptic cytomatrix protein)
- C3orf62 (chromosome 3 open reading frame 62)
- CACNA1B (calcium voltage-gated channel subunit alpha1 B)
- CCDC9B (coiled-coil domain containing 9B)
- CISD3 (CDGSH iron sulfur domain 3)
- DENND5B (DENN domain containing 5B)
- EID2 (EP300 interacting inhibitor of differentiation 2)
- FKTN (fukutin)
- ING5 (inhibitor of growth family member 5)
- IQSEC1 (IQ motif and Sec7 domain ArfGEF 1)
- KCNJ11 (potassium inwardly rectifying channel subfamily J member 11)
- KIAA1586 (KIAA1586)
- MAGT1 (magnesium transporter 1)
- MBD3 (methyl-CpG binding domain protein 3)
- MED28 (mediator complex subunit 28)
- PCDHA4 (protocadherin alpha 4)
- PVRIG (PVR related immunoglobulin domain containing)
- TBX4 (T-box transcription factor 4)
- YME1L1 (YME1 like 1 ATPase)
- ZNF320 (zinc finger protein 320)
- ZNF550 (zinc finger protein 550)
- ZNF561 (zinc finger protein 561)

Weak evidence from HITS-CLIP, PMID 27418678 (1):
PSMB5

Weak evidence from HITS-CLIP, PMID 28735896 (1):
ATG2A

Weak evidence from PAR-CLIP, PMID 20371350 (5):
- FEM1C (fem-1 homolog C)
- MKI67 (marker of proliferation Ki-67)
- RPL36A-HNRNPH2 (RPL36A-HNRNPH2 readthrough)
- SPRED2 (sprouty related EVH1 domain containing 2)
- ZNF562 (zinc finger protein 562)

Weak evidence from PAR-CLIP, PMID 21572407 (3):
- ZNF138 (zinc finger protein 138)
- RHOC (ras homolog family member C)
- PPP1CC (protein phosphatase 1 catalytic subunit gamma)

Weak evidence from PAR-CLIP, PMID 22012620 (3):
- DBN1 (drebrin 1)
- MTRNR2L5 (MT-RNR2 like 5 (pseudogene))
- ZNF253 (zinc finger protein 253)

Weak evidence from PAR-CLIP, PMID 22291592 (1):
- GLDN (gliomedin)

Weak evidence from PAR-CLIP, PMID 23446348 (7):
- GPR157 (G protein-coupled receptor 157)
- CDC5L (cell division cycle 5 like)
- HSPE1-MOB4 (HSPE1-MOB4 readthrough)
- GABPB1 (GA binding protein transcription factor subunit beta 1)
- MOB4 (MOB family member 4, phocein)
- ARLN (allregulin)
- NUFIP2 (nuclear FMR1 interacting protein 2)

Weak evidence from PAR-CLIP, PMID 23592263 (3):
GZMM HSPA8 MYO1D

Weak evidence from PAR-CLIP, PMID 24398324 (1):
SEMA4C

Weak evidence from PAR-CLIP, PMID 26701625 (7):
- AURKA (aurora kinase A)
- GIGYF1 (GRB10 interacting GYF protein 1)
- ICOSLG (inducible T cell costimulator ligand)
- PGAM5 (PGAM family member 5, mitochondrial serine/threonine protein phosphatase)
- TCF3 (transcription factor 3)
- VASH1 (vasohibin 1)
- ZNF175 (zinc finger protein 175)

Weak evidence from PAR-CLIP, PMID 27292025 (4):
- CLSTN2 (calsyntenin 2)
- POTEG (POTE ankyrin domain family member G)
- POTEM (POTE ankyrin domain family member M)
- RPL41 (ribosomal protein L41)

microRNA: hsa-miR-1914-5p
